# NAIDOO_EARLY-WILT_INFECTED-RALSTONIA-SOLANACEARUM-BCCF401_DN

Organism: Arabidopsis thaliana
Source: PlantGSEA

Down-differentially expressed at the early  wilt stage in Arabidopsis thaliana Col 5 plants infected with Ralstonia solanacearum BCCF401 (Table S1 PubmedID:NA)

Ralstonia solanacearum, the causal agent of bacterial wilt, has been reported from Eucalyptus plantations in at least three countries in Africa. The lack of genomics resources in Eucalyptus species led us to develop and study a pathosystem between a previously characterized South African isolate and the model plant Arabidopsis thaliana. Ralstonia solanacearum BCCF401 isolated from a Eucalyptus grandis ¡Á Eucalyptus camaldulensis hybrid was shown to cause disease on A. thaliana ecotype Col-5. Arabidopsis genomics tools were exploited to investigate gene expression changes during wilt disease development, and thereby develop hypotheses that can be tested in Eucalyptus once genomics resources are available. Transcriptome analysis using 5000 A. thaliana ESTs was performed and revealed 141 genes that were differentially regulated by R. solanacearum infection (at a significance threshold of p < 0.03; Bonferroni corrected). A software tool ¡®Rank Correlation Comparer¡¯ was developed to compare expression profiles with Arabidopsis Affymetrix NASCArray data. High correlations were observed between the response of Arabidopsis plants to both Eucalyptus (BCCF401) and tomato (GMI1000) isolates of R. solanacearum, as well as to Pseudomonas syringae, Botrytis cinerea and treatment with abscisic acid. Basal defence responses in Col-5 in response to R. solanacearum were investigated by comparing the expression data following R. solanacearum infection to data after treatment with the Pathogen Associated Molecular Patterns (PAMP) flg22 and lipopolysaccharide, and the Type Three Secretion System deficient Pseudomonas syringae pv. tomato hrp? mutant. A subset of the genes which were induced by PAMPs were repressed by R. solanacearum infection, and vice versa, suggesting that these genes may be repressed or induced, respectively, by specific R. solanacearum effectors. We hypothesize that these genes represent targets of R. solanacearum effectors. The pending release of the Eucalyptus genome sequence will enable orthologues to be identified and these hypotheses to be tested in Eucalyptus trees

Genes (14):
ACT7, AT14A, AXR3, BCA4, CYCP4;2, DR4, ERF13, ESM1, HPL1, LSMT-L, PCC1, PR5, PSBP-1, VSP2

Authors: Liming Lai and Xijin Ge
Collection: Literature
